Coniine (cpd03933) in ModelSEED biochemistry

formula C8H18N, charge 1, mass 127.0; SMILES CCC[C@H]1CCCC[NH2+]1; InChIKey NDNUANOUGZGEPO-QMMMGPOBSA-O

Synonyms: (+)-Coniine; Cicutin; cicutin; cicutine; d-Conicine

KEGG C06523; MetaCyc CPD-9425

Formed in:
- NADPH + 2 H+ + gamma-Coniceine <=> NADP + Coniine (rxn12153, EC 1.5.1.-)
Consumed in:
- S-Adenosyl-L-methionine + Coniine <=> S-Adenosyl-homocysteine + H+ + (+)-N-Methylconiine (rxn25281)